EC 2.1.1.20: glycine N-methyltransferase (BRENDA) (part 1 of 2)
Reaction: S-adenosyl-L-methionine + glycine = S-adenosyl-L-homocysteine + sarcosine
Class: Transferases > Transferring one-carbon groups > Methyltransferases
Synonyms: 4S polycyclic aromatic hydrocarbon binding protein, glycine methyltransferase, glycine N-methyltransferase, glycine-N methyltransferase, GNMT, Gnmt gene product, methyltransferase, glycine, S-adenosyl-L-methionine:glycine methyltransferase
BRENDA pathways: glycine betaine biosynthesis
KEGG pathways: Glycine, serine and threonine metabolism
MetaCyc pathways: glycine betaine biosynthesis IV (from glycine); glycine betaine biosynthesis V (from glycine)

Heady, J.E.; Kerr, S.J. Purification and characterization of glycine N-methyltransferase (1973), J. Biol. Chem., 248, 69-72.
Organisms: Oryctolagus cuniculus
Substrates and products: S-adenosyl-L-methionine + glycine -> S-adenosyl-L-homocysteine + sarcosine (strict specificity for glycine as methyl acceptor)
Inhibitors (-): acetate; p-chloromercuribenzoate; S-adenosyl-L-homocysteine; sarcosine (weak); thioglycolic acid (weak)
KM: 0.1 mM for S-adenosylmethionine; 2.2 mM for glycine
Specific activity: 0.7 µmol/min/mg
Source tissue: liver
Post-translational modification: glycoprotein (4 residues of sialic acid and 2 residues of hexose per mol of protein)
Subunits: trimer or tetramer (3 or 4 * 27000-33000, nonidentical subunits, SDS-PAGE)
Molecular weight: 123500 Da (sedimentation equilibrium centrifugation)
pH optimum: 8.4-8.8
Temperature optimum: 37 °C (assay at)

Wagner, C.; Decha-Umphai, W.; Corbin, J. Phosphorylation modulates the activity of glycine N-methyltransferase, a folate binding protein. In vitro phosphorylation is inhibited by the natural folate ligand (1989), J. Biol. Chem., 264, 9638-9642.
Organisms: Rattus norvegicus
Substrates and products: S-adenosyl-L-methionine + glycine -> S-adenosyl-L-homocysteine + sarcosine (strict specificity for glycine as methyl acceptor)
Activators (+): phosphate (in vitro phosphorylation increases activity, about 0.55 mol of phosphate present per mol of N-methyltransferase subunit)
Inhibitors (-): 5-Methyltetrahydropteroylpentaglutamate
Localisation: cytosol
Source tissue: liver

Ogawa, H.; Fujioka, M. Purification and properties of glycine N-methyltransferase from rat liver (1982), J. Biol. Chem., 257, 3447-3452.
Organisms: Rattus norvegicus
Substrates and products: S-adenosyl-L-methionine + glycine -> S-adenosyl-L-homocysteine + sarcosine
KM: 0.03 mM for S-adenosylmethionine; 0.13 mM for glycine
Source tissue: liver
Subunits: tetramer (4 * 31500, identical subunits, SDS-PAGE)
Molecular weight: 31500 Da (4 * 31500, identical subunits, SDS-PAGE); 130000-132000 Da (sedimenation equilibrium centrifugation, gel filtration)
pH optimum: 9

Fujioka, M.; Ishiguro, Y. Reaction of rat liver glycine methyltransferase with 5-p-fluorosulfonylbenzoyladenosine (1986), J. Biol. Chem., 261, 6346-6351.
Organisms: Rattus norvegicus
Substrates and products: S-adenosyl-L-methionine + glycine -> S-adenosyl-L-homocysteine + sarcosine
Inhibitors (-): 5'-[p-(fluorosulfonyl)benzoyl]adenosine
Source tissue: liver

Yeo, E.J.; Wagner, C. Purification and properties of pancreatic glycine N-methyltransferase (1992), J. Biol. Chem., 267, 24669-24674.
Organisms: Rattus norvegicus
Natural substrates and products: S-adenosyl-L-methionine + glycine -> S-adenosyl-L-homocysteine + sarcosine (regulates the ratio of S-adenosylmethionine to S-adenosylhomocysteine)
Substrates and products: S-adenosyl-L-methionine + glycine -> S-adenosyl-L-homocysteine + sarcosine
Inhibitors (-): 5-Methyltetrahydrofolate hexaglutamate; 5-Methyltetrahydrofolate pentaglutamate; 5-Methyltetrahydrofolate triglutamate; 5-methyltetrahydrofolic acid; 5-Methyltetrahydropteroylpentaglutamate; folinic acid; iodoacetate; methotrexate
Specific activity: 0.132 µmol/min/mg
Source tissue: pancreas
Subunits: x * 34000, SDS-PAGE
Molecular weight: 34000 Da (x * 34000, SDS-PAGE); 135000 Da (gel filtration)

Fujioka, M.; Takata, Y.; Konishi, K.; Ogawa, H. Function and reactivity of sulfhydryl groups of rat liver glycine methyltransferase (1987), Biochemistry, 26, 5696-5702.
Organisms: Rattus norvegicus
Substrates and products: S-adenosyl-L-methionine + glycine -> S-adenosyl-L-homocysteine + sarcosine
Inhibitors (-): 5'-[p-(fluorosulfonyl)benzoyl]adenosine; 5,5'-dithiobis(2-nitrobenzoate)
Source tissue: liver

Wagner, C.; Briggs, W.T.; Cook, R.J. Inhibition of glycine N-methyltransferase activity by folate derivatives: implications for regulation of methyl group metabolism (1985), Biochem. Biophys. Res. Commun., 127, 746-752.
Organisms: Rattus norvegicus
Substrates and products: S-adenosyl-L-methionine + glycine -> S-adenosyl-L-homocysteine + sarcosine
Inhibitors (-): 5-Methyltetrahydrofolate pentaglutamate
Source tissue: liver

Pattanayek, R.; Newcomer, M.E.; Wagner, C. Crystal structure of apo-glycine N-methyltransferase (GNMT) (1998), Protein Sci., 7, 1326-1331.
Organisms: Rattus norvegicus
Source tissue: liver
Subunits: tetramer 4 * 32500, deduced from cDNA, crystal structure
Molecular weight: 32500 4 * 32500, deduced from cDNA, crystal structure

Fu, Z.; Hu, Y.; Konishi, K.; Takata, Y.; Ogawa, H.; Gomi, T.; Fujioka, M.; Takusagawa, F. Crystal structure of glycine N-methyltransferase from rat liver (1996), Biochemistry, 35, 11985-11993.
Organisms: Rattus norvegicus
Protein: Gnmt (P13255)
Reaction and mechanism: S-adenosyl-L-methionine + glycine = S-adenosyl-L-homocysteine + sarcosine (mechanism)
Source tissue: liver

Huang, Y.; Komoto, J.; Konishi, K.; Takata, Y.; Ogawa, H.; Gomi, T.; Fujioka, M.; Takusagawa, F. Mechanisms for auto-inhibition and forced product release in glycine N-methyltransferase: Crystal structures of wild-type, mutant R175K and S-adenosylhomocysteine-bound R175K enzymes (2000), J. Mol. Biol., 298, 149-162.
Organisms: Rattus norvegicus
Protein: Gnmt (P13255)
Reaction and mechanism: S-adenosyl-L-methionine + glycine = S-adenosyl-L-homocysteine + sarcosine mechanism
Variants: R175K crystal structure: N-terminal domains of subunits have moved out of the active sites of adjacent subunits
Crystal structure: including R175K mutant

Bhat, R.; Bresnick, E. Glycine N-methyltransferase is an example of functional diversity. Role as a polycyclic aromatic hydrocarbon-binding receptor (1997), J. Biol. Chem., 272, 21221-21226.
Organisms: Rattus norvegicus
Reaction and mechanism: S-adenosyl-L-methionine + glycine = S-adenosyl-L-homocysteine + sarcosine (enzyme is also a polycyclic aromatic hydrocarbon binding protein)
Source tissue: liver

Bhat, R.; Wagner, C.; Bresnick, E. The homodimeric form of glycine N-methyltransferase acts as a polycyclic aromatic hydrocarbon-binding receptor (1997), Biochemistry, 36, 9906-9910.
Organisms: Rattus norvegicus
Reaction and mechanism: S-adenosyl-L-methionine + glycine = S-adenosyl-L-homocysteine + sarcosine (homodimer of enzyme acts as polycyclic aromatic hydrocarbon binding protein involved in cytochrome P-450IA1 expression)

Ogawa, H.; Gomi, T.; Imamura, T.; Kobayashi, M.; Huh, N.H. Rat liver 4 S-benzo[a]pyrene-binding protein is distinct from glycine N-methyltransferase (1997), Biochem. Biophys. Res. Commun., 233, 300-304.
Organisms: Rattus norvegicus
Reaction and mechanism: S-adenosyl-L-methionine + glycine = S-adenosyl-L-homocysteine + sarcosine (N-terminal acetylation or deprotonation is required for cooperative reaction mechanism)
Source tissue: liver

Raha, A.; Wagner, C.; MacDonald, R.G.; Bresnick, E. Rat liver cytosolic 4 S polycyclic aromatic hydrocarbon-binding protein is glycine N-methyltransferase (1994), J. Biol. Chem., 269, 5750-5756.
Organisms: Rattus norvegicus
Reaction and mechanism: S-adenosyl-L-methionine + glycine = S-adenosyl-L-homocysteine + sarcosine (homodimer of enzyme acts as polycyclic aromatic hydrocarbon binding protein involved in cytochrome P-450IA1 expression)
Localisation: nucleus
Source tissue: liver

Ogawa, H.; Gomi, T.; Takusagawa, F.; Fujioka, M. Structure, function and physiological role of glycine N-methyltransferase (1998), Int. J. Biochem. Cell Biol., 30, 13-26.
Organisms: Homo sapiens, Mus musculus, Oryctolagus cuniculus, Rattus norvegicus
Reaction and mechanism: S-adenosyl-L-methionine + glycine = S-adenosyl-L-homocysteine + sarcosine (overview mechanism) [Mus musculus, Homo sapiens, Rattus norvegicus, Oryctolagus cuniculus]
Substrates and products: S-adenosyl-L-methionine + glycine -> S-adenosyl-L-homocysteine + sarcosine [Mus musculus, Homo sapiens, Rattus norvegicus, Oryctolagus cuniculus]
Inhibitors (-): 5-Methyltetrahydropteroylpentaglutamate [Homo sapiens, Mus musculus, Oryctolagus cuniculus, Rattus norvegicus]
Localisation: overview on subcellular localization [Mus musculus, Homo sapiens, Rattus norvegicus, Oryctolagus cuniculus]
Source tissue: liver [Mus musculus, Homo sapiens, Rattus norvegicus, Oryctolagus cuniculus]; overview on tissue distribution [Mus musculus, Homo sapiens, Rattus norvegicus, Oryctolagus cuniculus]
Cloning: overview [Mus musculus, Homo sapiens, Rattus norvegicus, Oryctolagus cuniculus]
Purification: overview [Rattus norvegicus]

Luka, Z.; Cerone, R.; Phillips, J.A.; Mudd, S.H.; Wagner, C. Mutations in human glycine N-methyltransferase give insights into its role in methionine metabolism (2002), Hum. Genet., 110, 68-74.
Organisms: Homo sapiens
Substrates and products: S-adenosyl-L-methionine + glycine -> S-adenosyl-L-homocysteine + sarcosine
Inhibitors (-): 5-Methyltetrahydropteroylpentaglutamate
Source tissue: liver
Variants: patients with mutations Leu49Pro and His176Asn suffer from mild liver disease
Application: medicine (patients with mutations Leu49Pro and His176Asn suffer from mild liver disease)

Rowling, M.J.; McMullen, M.H.; Schalinske, K.L. Vitamin A and its derivatives induce hepatic glycine N-methyltransferase and hypomethylation of DNA in rats (2002), J. Nutr., 132, 365-369.
Organisms: Rattus norvegicus
Application: medicine (vitamin A may induce enzyme, induction by all-trans-retinoic acid can lead to impairment of essential transmethylation processes)

Rowling, M.J.; McMullen, M.H.; Chipman, D.C.; Schalinske, K.L. Hepatic glycine N-methyltransferase is up-regulated by excess dietary methionine in rats (2002), J. Nutr., 132, 2545-2550.
Organisms: Rattus norvegicus
Application: medicine (feeding with excess methionine leads to upregulation of hepatic enzyme)

Aida, K.; Tawata, M.; Negishi, M.; Onaya, T. Mouse glycine N-methyltransferase is sexually dimorphic and regulated by growth hormone (1997), Horm. Metab. Res., 29, 646-649.
Organisms: Mus musculus

Yeo, E.J.; Wagner, C. Tissue distribution of glycine N-methyltransferase, a major folate-binding protein of liver (1994), Proc. Natl. Acad. Sci. USA, 91, 210-214.
Organisms: Rattus norvegicus
Source tissue: jejunum; liver; tissue distribution; pancreas

McMullen, M.H.; Rowling, M.J.; Ozias, M.K.; Schalinske, K.L. Activation and induction of glycine N-methyltransferase by retinoids are tissue- and gender-specific (2002), Arch. Biochem. Biophys., 401, 73-80.
Organisms: Rattus norvegicus
Application: medicine activation and induction of enzyme by retinoids are tissue- and gender-specific

Luka, Z.; Wagner, C. Human glycine N-methyltransferase is unfolded by urea through a compact monomer state (2003), Arch. Biochem. Biophys., 420, 153-160.
Organisms: Homo sapiens
Protein: recombinant enzyme
Substrates and products: S-adenosyl-L-methionine + glycine -> S-adenosyl-L-homocysteine + sarcosine
Inhibitors (-): Urea
Stability: urea unfolding of GNMT is a two-step process. The first transition is a reversible dissociation of the GNMT tetramer to compact monomers in 1.0-3.5 M urea with enzyme inactivation. The second step of GNMT unfolding is a reversible transition of monomers from compact to a fully unfolded state with R(S) of 50 A, exposed tryptophan residues, and disrupted secondary structure in 8 M urea
Names used: GNMT

Luka, Z.; Wagner, C. Effect of naturally occurring mutations in human glycine N-methyltransferase on activity and conformation (2003), Biochem. Biophys. Res. Commun., 312, 1067-1072.
Organisms: Homo sapiens
Substrates and products: S-adenosyl-L-methionine + glycine -> S-adenosyl-L-homocysteine + sarcosine
KM: 0.0122 mM for Gly (pH 7.5, 25°C, wild-type enzyme); 0.02 mM for Gly (pH 7.5, 25°C, mutant enzyme H176N); 0.0721 mM for Gly (pH 7.5, 25°C, mutant enzyme L49P); 0.12 mM for S-adenosyl-L-methionine (pH 7.5, 25°C, mutant enzyme L49P); 0.242 mM for S-adenosyl-L-methionine (pH 7.5, 25°C, mutant enzyme H176N); 0.281 mM for S-adenosyl-L-methionine (pH 7.5, 25°C, wild-type enzyme)
kcat: 0.35 s-1 for S-adenosyl-L-methionine (pH 7.5, 25°C, mutant enzyme L49P); 0.35 s-1 for Gly (pH 7.5, 25°C, mutant enzyme L49P); 1.19 s-1 for S-adenosyl-L-methionine (pH 7.5, 25°C, mutant enzyme H176N); 1.19 s-1 for Gly (pH 7.5, 25°C, mutant enzyme H176N); 1.6 s-1 for S-adenosyl-L-methionine (pH 7.5, 25°C, wild-type enzyme); 1.6 s-1 for Gly (pH 7.5, 25°C, wild-type enzyme)
Variants: H176N (mutant enzyme possesses 75% activity of the wild-type enzyme); L49P (mutant enzyme possesses 10% activity of the wild-type enzyme); N140S (mutant enzyme possesses less than 5% activity of the wild-type enzyme)
Cloning: wild-type and mutant enzymes H176N, L49P and N140S, expressed in Escherichia coli
Names used: GNMT

Kloor, D.; Karnahl, K.; Kompf, J. Characterization of glycine N-methyltransferase from rabbit liver (2004), Biochem. Cell Biol., 82, 369-374.
Organisms: Oryctolagus cuniculus
Substrates and products: S-adenosyl-L-methionine + glycine -> S-adenosyl-L-homocysteine + sarcosine
Inhibitors (-): 2'-deoxyadenosine; 3-deazaadenosine; 5'-N-ethylcarboxamidoadenosine; 5'-S-isobutylthio-5'-deoxyadenosine; aciclovir; adenosine; AMP; Gly (at very high concentrations); S-adenosyl-L-homocysteine
Ki: 0.03 mM for S-adenosyl-L-homocysteine (pH 8.6); 0.056 mM for 5'-S-isobutylthio-5'-deoxyadenosine (pH 8.6); 0.21 mM for adenosine (pH 8.6); 0.28 mM for aciclovir (pH 8.6); 0.38 mM for 2'-deoxyadenosine (pH 8.6); 0.51 mM for 5'-N-ethylcarboxamidoadenosine (pH 8.6); 0.9 mM for 3-deazaadenosine (pH 8.6); 4.5 mM for AMP (pH 8.6)
KM: 0.2 mM for S-adenosyl-L-methionine (pH 8.6); 1 mM for Gly (pH 8.6)
Specific activity: 0.5 µmol/min/mg
Source tissue: liver
Molecular weight: 130000 Da (gel filtration)
pH optimum: 8.6
pH range: 7.5-9.5 (pH 7.5: about 40% of maximal activity, pH 9.5: about 45% of maximal activity)

Takata, Y.; Huang, Y.; Komoto, J.; Yamada, T.; Konishi, K.; Ogawa, H.; Gomi, T.; Fujioka, M.; Takusagawa, F. Catalytic mechanism of glycine N-methyltransferase (2003), Biochemistry, 42, 8394-8402.
Organisms: Rattus norvegicus
Protein: Gnmt (P13255)
Substrates and products: S-adenosyl-L-methionine + glycine -> S-adenosyl-L-homocysteine + sarcosine (mechanism: the bound S-adenosyl-L-methionine is firmly connected to protein and a Gly pocket" is created near the bound S-adenosyl-L-methionine. The second substrate Gly binds to Arg175 and is brought into the Gly pocket. Five hydrogen bonds connect the Gly in the proximity of the bound S-adenosyl-L-methionine and orient the lone pair orbital on the amino nitrogen of Gly towards the donor methyl group of S-adenosyl-L-methionine. Thermal motion of the enzyme leads to a collision of the N and C(E) so that a SN2 methyltransfer reaction occurs)
Inhibitors (-): S-adenosyl-L-homocysteine (weak)
KM: 0.014 mM for S-adenosyl-L-methionine (pH 7.2, mutant enzyme Y220F); 0.017 mM for S-adenosyl-L-methionine (pH 7.2, mutant enzyme Y33F); 0.032 mM for S-adenosyl-L-methionine (pH 7.2, mutant enzyme Y242F); 0.035 mM for S-adenosyl-L-methionine (pH 7.2, mutant enzyme Y194F); 0.036 mM for S-adenosyl-L-methionine (pH 7.2, wild-type enzyme); 0.042 mM for S-adenosyl-L-methionine (pH 7.2, mutant enzyme Y21F); 0.24 mM for Gly (pH 7.2, mutant enzyme Y21F); 0.43 mM for Gly (pH 7.2, wild-type enzyme); 0.44 mM for Gly (pH 7.2, mutant enzyme Y242F); 2.8 mM for Gly (pH 7.2, mutant enzyme Y194F); 25 mM for Gly (pH 7.2, mutant enzyme Y33F); 30 mM for Gly (pH 7.2, mutant enzyme Y220F)
kcat: 0.105 s-1 for S-adenosyl-L-methionine (pH 7.2, mutant enzyme Y21F); 0.105 s-1 for Gly (pH 7.2, mutant enzyme Y21F); 0.18 s-1 for S-adenosyl-L-methionine (pH 7.2, mutant enzyme Y194F); 0.18 s-1 for Gly (pH 7.2, mutant enzyme Y194F); 0.18 s-1 for S-adenosyl-L-methionine (pH 7.2, mutant enzyme Y220F); 0.18 s-1 for Gly (pH 7.2, mutant enzyme Y220F); 0.21 s-1 for S-adenosyl-L-methionine (pH 7.2, mutant enzyme Y33F); 0.21 s-1 for Gly (pH 7.2, mutant enzyme Y33F); 0.45 s-1 for S-adenosyl-L-methionine (pH 7.2, wild-type enzyme); 0.45 s-1 for Gly (pH 7.2, wild-type enzyme); 0.47 s-1 for S-adenosyl-L-methionine (pH 7.2, mutant enzyme Y242F); 0.47 s-1 for Gly (pH 7.2, mutant enzyme Y242F)
Variants: Y194F (the ratio of turnover-number to KM-value for S-adenosyl-L-methionine is 2.4fold lower than the wild-type value, the ratio of turnover-number to KM-value for Gly is 16.4fold lower than the wild-type value); Y21F (the ratio of turnover-number to KM-value for S-adenosyl-L-methionine is 5fold lower than the wild-type value, the ratio of turnover-number to KM-value for Gly is 2.4fold lower than the wild-type value); Y220F (the ratio of turnover-number to KM-value for S-adenosyl-L-methionine is nearly identical to the wild-type value, the ratio of turnover-number to KM-value for Gly is 179fold lower than the wild-type value); Y242F (the ratio of turnover-number to KM-value for S-adenosyl-L-methionine is 1.14fold higher than the wild-type value, the ratio of turnover-number to KM-value for Gly is 2325fold lower than the wild-type value); Y33F (the ratio of turnover-number to KM-value for S-adenosyl-L-methionine is nearly identical to the wild-type value, the ratio of turnover-number to KM-value for Gly is 123fold lower than the wild-type value)
Crystal structure: hanging drop method of vapor diffusion, crystal structure of the enzyme complexed with S-adenosyl-L-methionine and acetate (a potent competitive inhibitor of Gly) and the R175K mutated enzyme complexed with S-adenosyl-L-methionine are determined at 2.8 A and 3.0 A resolution, respectively
Names used: GNMT

Chen, S.Y.; Lin, J.R.; Darbha, R.; Lin, P.; Liu, T.Y.; Chen, Y.M. Glycine N-methyltransferase tumor susceptibility gene in the benzo(a)pyrene-detoxification pathway (2004), Cancer Res., 64, 3617-3623.
Organisms: Homo sapiens
Natural substrates and products: interaction of benzo(a)pyrene with the enzyme may contribute to carcinogenesis
Substrates and products: S-adenosyl-L-methionine + glycine -> S-adenosyl-L-homocysteine + sarcosine
Localisation: cytoplasm (GNMT is expressed in cytoplasm before treatment with benzo(a)pyrene and translocated to cell nuclei after treatment with benzo(a)pyrene); nucleus (GNMT is expressed in cytoplasm before treatment with benzo(a)pyrene and translocated to cell nuclei after treatment with benzo(a)pyrene)
Source tissue: HA22T/VGH cell; Hep-G2 cell; Huh-7 cell
Cloning: expression in Escherichia coli
Names used: GNMT

Rowling, M.J.; Schalinske, K.L. Retinoic acid and glucocorticoid treatment induce hepatic glycine N-methyltransferase and lower plasma homocysteine concentrations in rats and rat hepatoma cells (2003), J. Nutr., 133, 3392-3398.
Organisms: Rattus norvegicus
Natural substrates and products: all-trans-retinoic acid and dexamethasone independently induce GNMT in liver, no effect on enzyme from pancreas
Source tissue: liver; pancreas
Application: medicine (all-trans-retinoic acid and dexamethasone independently induce GNMT in liver, thereby having substantial implications for the potential interaction of retinoic administration with diabetes)
Names used: GNMT

Ozias, M.K.; Schalinske, K.L. All-trans-retinoic acid rapidly induces glycine N-methyltransferase in a dose-dependent manner and reduces circulating methionine and homocysteine levels in rats (2003), J. Nutr., 133, 4090-4094.
Organisms: Rattus norvegicus
Natural substrates and products: S-adenosyl-L-methionine + glycine -> S-adenosyl-L-homocysteine + sarcosine (the enzyme regulates the methyl group supply for S-adenosylmethionine-dependent transmethylation reactions. All-trans-retinoic acid rapidly induces glycine N-methyltransferase in a dose-dependent manner and reduces circulating methionine and homocysteine levels in rats)
Source tissue: liver
Names used: GNMT

Luka, Z.; Wagner, C. Expression and purification of glycine N-methyltransferases in Escherichia coli (2003), Protein Expr. Purif., 28, 280-286.
Organisms: Homo sapiens, Mus musculus, Rattus norvegicus
Substrates and products: S-adenosyl-L-methionine + glycine -> S-adenosyl-L-homocysteine + sarcosine (mechanism: the bound S-adenosyl-L-methionine is firmly connected to protein and a Gly pocket" is created near the bound S-adenosyl-L-methionine. The second substrate Gly binds to Arg175 and is brought into the Gly pocket. Five hydrogen bonds connect the Gly in the proximity of the bound S-adenosyl-L-methionine and orient the lone pair orbital on the amino nitrogen of Gly towards the donor methyl group of S-adenosyl-L-methionine. Thermal motion of the enzyme leads to a collision of the N and C(E) so that a SN2 methyltransfer reaction occurs) [Mus musculus, Homo sapiens, Rattus norvegicus]
Subunits: tetramer [Mus musculus, Homo sapiens, Rattus norvegicus]
Molecular weight: 130000 Da (gel filtration) [Mus musculus, Homo sapiens, Rattus norvegicus]
Storage: 4°C, 5.0 mM DTT, 2.0 mM EDTA, 0.02% NaN3, stable for at least 2 weeks [Mus musculus, Homo sapiens, Rattus norvegicus]
Cloning: when expressed in pTYB vector as a fusion protein with intein and the chitin binding domain, a cleavage of intein is found. The cleavage takes place at two sites near the N-terminus of intein and results in the appearance of an abnormal GNMT protein after one-column cleavage of the fusion protein, which can not be separated from normal GNMT. For this reason expression is done in the vector pET-17b. Expression of soluble protein in Escherichia coli at about 20-40 mg/L [Mus musculus, Homo sapiens, Rattus norvegicus]
Names used: GNMT [Mus musculus, Homo sapiens, Rattus norvegicus]

Pakhomova, S.; Luka, Z.; Grohmann, S.; Wagner, C.; Newcomer, M.E. Glycine N-methyltransferases: a comparison of the crystal structures and kinetic properties of recombinant human, mouse and rat enzymes (2004), Proteins, 57, 331-337.
Organisms: Homo sapiens, Mus musculus
Substrates and products: S-adenosyl-L-methionine + glycine -> S-adenosyl-L-homocysteine + sarcosine [Mus musculus, Homo sapiens]
Molecular weight: 130000 Da (gel filtration) [Mus musculus, Homo sapiens]
pI: 6.6 (calculation from nucleotide sequence) [Homo sapiens]; 7.1 (calculation from nucleotide sequence) [Mus musculus]
Crystal structure: crystals are grown at 22°C by hanging drop vapor diffusion method, crystallized in two crystal forms, a monoclinic form and a tetragonal form, P2(1) and P4(1)2(1)2 [Mus musculus]; crystals are grown at 4°C by hanging drop vapor diffusion method [Homo sapiens]
Names used: GNMT [Mus musculus, Homo sapiens]

Nieman, K.M.; Hartz, C.S.; Szegedi, S.S.; Garrow, T.A.; Sparks, J.D.; Schalinske, K.L. Folate status modulates the induction of hepatic glycine N-methyltransferase and homocysteine metabolism in diabetic rats (2006), Am. J. Physiol. Endocrinol. Metab., 291, E1235-E1242.
Organisms: Rattus norvegicus
Substrates and products: S-adenosyl-L-methionine + glycine -> S-adenosyl-L-homocysteine + sarcosine
Inhibitors (-): folate-containing diets attenuate GNMT activity in diabetic rats but are without effect on abundance
Source tissue: liver (activity of GNMT is increased about 2fold in diabetic liver)
Application: medicine (diabetes increases the activity and abundance of GNMT, lack of dietary folate results in the highest activity of GNMT in diabetic rats without the abundance of the protein being altered)
Names used: GNMT

Huang, Y.C.; Lee, C.M.; Chen, M.; Chung, M.Y.; Chang, Y.H.; Huang, W.J.; Ho, D.M.; Pan, C.C.; Wu, T.T.; Yang, S.; Lin, M.W.; Hsieh, J.T.; Chen, Y.M. Haplotypes, loss of heterozygosity, and expression levels of glycine N-methyltransferase in prostate cancer (2007), Clin. Cancer Res., 13, 1412-1420.
Organisms: Homo sapiens
Protein: prostate cancer patients and normal control individuals
Natural substrates and products: major folate binding protein, interacts with environmental carcinogens such as benzo(a)pyrene; S-adenosyl-L-methionine + glycine -> S-adenosyl-L-homocysteine + N-methylglycine (key enzyme for the regulation of the ratio of S-adenosylmethionine to S-adenosylhomocysteine, affects genetic stability by regulating DNA-methylation, key role in the one-carbon metabolism pathway; product: N-methylglycine = sarcosine)
Source tissue: blood; kidney; liver; mononuclear cell (DNA extracted from peripherial blood cells); abundant GNMT expression in benign prostatic hyperplasia tissue; pancreas; prostate (abundant GNMT expression); prostate (high GNMT-expression in normal prostatic and benign prostatic hyperplasia tissues, whereas it was diminished in 82% of the prostate cancer tissues); prostate cancer cell (36.4% of tissues show loss of heterozygosity of the GNMT gene, GNMT expression diminished in 82.2% of tissues)
Cloning: PC-3 cells, LNCaP cells, HA22T/VGH cells and HEK-293A cells transfected with plasmid containing haplotype C
Application: diagnostics (partially suitable to distinguish between benign and malign tumor forms); medicine (GNMT is a tumor susceptibility gene for prostate cancer, three major GNMT haplotypes in our populations, haplotype C conferred protection from the development of prostate cancer and exhibits the highest promoter activity)
Names used: GNMT

Luka, Z.; Pakhomova, S.; Loukachevitch, L.V.; Egli, M.; Newcomer, M.E.; Wagner, C. 5-methyltetrahydrofolate is bound in intersubunit areas of rat liver folate-binding protein glycine N-methyltransferase (2007), J. Biol. Chem., 282, 4069-4075.
Organisms: Rattus norvegicus
Protein: Gnmt (P13255)
Natural substrates and products: major folate binding protein; S-adenosyl-L-methionine + glycine -> S-adenosyl-L-homocysteine + N-methylglycine (key regulatory enzyme for methyl group metabolism by regulating the S-adenosyl-L-methionine/S-adenosyl-L-homocysteine ratio); S-adenosyl-L-methionine + glycine -> S-adenosyl-L-homocysteine + N-methylglycine (key enzyme for the regulation of the ratio of S-adenosylmethionine to S-adenosylhomocysteine, control of the methylating potential of the cell; product: N-methylglycine = sarcosine)
Inhibitors (-): 5-methyltetrahydrofolate; 5-Methyltetrahydrofolate pentaglutamate
Localisation: cytoplasm
Source tissue: liver
Subunits: tetramer (crystal structure analysis); tetramer (crystallographic studies)
Crystal structure: crystallized by the sitting drop method in complex with (6S)-5-methyltetrahydrofolat monoglutamate; GNMT complexed with 5-methyltetrahydrofolate, by the sitting drop method at room temperature, two folate binding sites in the intersubunit areas of the tetramer, each folate binding site is formed primarily by two 1-7 N-terminal regions of one pair of subunits and two 205-218 regions of the other pair of subunits. Both the pteridine and p-aminobenzoyl rings are located in the hydrophobic cavities formed by Tyr5, Leu207, and Met215 residues of all subunits; sitting-drop vapor diffusion method in complex with 5-methyltetrahydrofolate pentaglutamate, two molecules of inhibitor bound to a tetramer
Cloning: expressed in Escherichia coli BL21(DE3); expressed in Escherichia coli BL21(GE3); into pET-17b vector and expressed in Escherichia coli BL21(GE3)
Purification: by ammonium sulfate precipitation and gel filtration; recombinant protein
Names used: GNMT

Beagle, B.; Yang, T.L.; Hung, J.; Cogger, E.A.; Moriarty, D.J.; Caudill, M.A. The glycine N-methyltransferase (GNMT) 1289 C->T variant influences plasma total homocysteine concentrations in young women after restricting folate intake (2005), J. Nutr., 135, 2780-2785.
Organisms: Homo sapiens
Source tissue: blood
Application: medicine GNMT 1289 C->T polymorphism influences plasma homocysteine and is responsive to folate intake, plasma homocysteine concentrations do not differ among the GNMT C1289T genotypes at baseline. After folate restriction, women with the GNMT 1289 TT genotype have higher homocysteine concentrations than women with the CT or CC genotype. The influence of the GNMT 1289 C->T variant on homocysteine is dependent on the MTHFR C677T genotype. In subjects with the MTHFR 677 CC genotype, homocysteine is greater for GNMT 1289 TT subjects relative to 1289 CT or CC subjects. In subjects with the MTHFR 677 TT genotype, plasma homocysteine concentrations do not differ among the GNMT C1289T genotypes
Names used: GNMT
Organism: women

Luka, Z.; Ham, A.J.; Norris, J.L.; Yeo, E.J.; Yermalitsky, V.; Glenn, B.; Caprioli, R.M.; Liebler, D.C.; Wagner, C. Identification of phosphorylation sites in glycine N-methyltransferase from rat liver (2006), Protein Sci., 15, 785-794.
Organisms: Rattus norvegicus
Activators (+): glucagon (elevates GNMT activity)
Source tissue: hepatocyte; liver
Molecular weight: 32420-79000 Da (mass spectrometry, mass spectra of the proteins greatly depend on the method of sample preparation and storage)
Cloning: expressed in Escherichia coli
Purification: from liver by anion and cation exchange chromatography and from isolated hepatocytes and liver tissue by immunoprecipitation
Application: phosphorylated serine residues 71, 182, and 241, in GNMT prepared from liver tissue and hepatocytes an S9 additional residue is phosphorylated, in hepatocytes and in recombinant GNMT S139 is detected, serine 9 is also identified as a target for cAMP-dependent protein kinase in vitro, positions of these phosphorylated residues in the tertiary structure of GNMT indicate their possible effect on enzyme conformation and activity
Names used: GNMT

Lee, C.M.; Chen, S.Y.; Lee, Y.C.; Huang, C.Y.; Chen, Y.M. Benzo[a]pyrene and glycine N-methyltransferse interactions: gene expression profiles of the liver detoxification pathway (2006), Toxicol. Appl. Pharmacol., 214, 126-135.
Organisms: Homo sapiens
Source tissue: Hep-G2 cell (expresses very low levels of GNMT); liver; SCG2-1-1 cell, expresses high levels of GNMT
Cloning: overexpression of GNMT in SCG2-1-1 cells
Application: medicine (GNMT sequesters benzo[a]pyrene, diminishes benzo[a]pyrene's effects to the liver detoxification pathway and prevents subsequent cytotoxicity)
Names used: GNMT

Luka, Z.; Capdevila, A.; Mato, J.M.; Wagner, C. A glycine N-methyltransferase knockout mouse model for humans with deficiency of this enzyme (2006), Transgenic Res., 15, 393-397.
Organisms: Homo sapiens, Mus musculus
Protein: three cases of GNMT mutations known, all suffering from mild liver disease and display elevated methionine levels [Homo sapiens]; Gnmt (Q9QXF8) (construction of GNMT knockout mice, loss of enzyme results in highly elevated levels of free methionine and S-adenosyl-L-methionine) [Mus musculus]
Natural substrates and products: S-adenosyl-L-methionine + glycine -> S-adenosyl-L-homocysteine + N-methylglycine (key regulatory enzyme for methyl group metabolism by regulating the S-adenosyl-L-methionine/S-adenosyl-L-homocysteine ratio) [Homo sapiens, Mus musculus]
Substrates and products: S-adenosyl-L-methionine + glycine -> S-adenosyl-L-homocysteine + N-methylglycine [Mus musculus]
Source tissue: liver [Homo sapiens, Mus musculus]; pancreas [Homo sapiens, Mus musculus]; prostate [Homo sapiens, Mus musculus]
Cloning: cloning of the gene and construction of enzyme deficient mice [Mus musculus]
Names used: GNMT [Homo sapiens, Mus musculus]